Slc25a10 (MGI:MGI:1353497)
GO-CAM causal activity model. Organism: Mus musculus.

Annotated activities:
- Slc25a10 acts causally upstream of or within mitochondrial transport [sequence orthology: PMID 10567211]
- Slc25a10 has secondary active transmembrane transporter activity [direct assay: PMID 10567211]
Other statements:
- Slc25a10 (located in mitochondrial inner membrane) [high throughput direct assay: PMID 12865426]
- Slc25a10 (located in mitochondrion (part of brain)) [high throughput direct assay: PMID 14651853]
- Slc25a10 (located in mitochondrion (part of heart)) [high throughput direct assay: PMID 14651853]
- Slc25a10 (located in mitochondrion (part of liver)) [high throughput direct assay: PMID 14651853]
- Slc25a10 (located in mitochondrion (part of metanephros)) [high throughput direct assay: PMID 14651853]
- Slc25a10 (located in mitochondrion) [high throughput direct assay: PMID 18614015]